HIPK1 (homeodomain interacting protein kinase 1)
Mus musculus, Phospho.ELM

Substrates and sites (1):
- Daxx (Fas death domain-associated protein): S669 GQNTSVQPMPSPPLASVASVA; PMID 12529400
